sensitisation, skin
Key event 827, AOP-Wiki

Level of organisation: Organ
Upstream events: Activation/Proliferation, T-cells
Taxa (evidence): human (high), mouse (high), guinea pig (high)

Part of:
- Covalent Protein binding leading to Skin Sensitisation (AOP 40, as adverse outcome)

How it works:
Skin sensitisation is an immunological process that is described in two phases: the induction of sensitisation and the subsequent elicitation of the immune reaction. A sensitised subject has the capacity to mount a more accelerated secondary response to the same chemical. Upon reaching an unknown threshold number of hapten-specific T cells an individual will be said to be sensitised and will elicit a T cell-mediated eczematous skin reaction (termed allergic contact dermatitis, ACD) at the site of sensitiser re-exposure. Above the threshold, the severity of the adverse effect is assumed to increase proportionally to the dose, so the total dose per area of skin (e.g. μg/cm2) is the critical exposure determinant. In this regard, animal data is consistent with human clinical data[1].
The allergic reaction causes inflammation of the skin manifested by varying degrees of erythema, oedema, and vesiculation. It takes up to one week or more for individuals to develop specific sensitivity to a new allergen following exposure. An individual who never has been sensitised to a substance may develop only a mild dermatitis 2 weeks following the initial exposure but typically develops severe dermatitis within 1-2 days of the second and subsequent exposures[2].

How it is measured or detected:
[3]Human sensitisation testing is conducted with the Human Repeat Insult Patch Test (HRIPT), as described by McNamee et al.[4];[5].
Skin biopsy may help to confirm the diagnosis and exclude other disorders.
Animal models have been developed to assess the sensitisation potential of chemicals. Adler et al. (2011) have reviewed animal test methods for skin sensitisation[6]. Briefly, among these in vivo assays are the guinea-pig occluded patch test[7];[8], the Magnusson-Kligman guinea pig maximization test[7];[9];[10], and the murine Local Lymph Node Assay[11];[12];[13]. Using LLNA data, sensitisers can be grouped into potency groups (e.g. extreme, strong, moderate, weak and non-sensitisers). However, as noted by Basketter et al. [14], the LLNA is not without limitations.

Taxonomic applicability:
In vivo studies remain the basis of assessing the sensitisation potential of chemicals (see [6]). As previously noted, human sensitisation testing is conducted with the HRIPT[4]. Other in vivo methods include the guinea-pig occluded patch test[6];[15], the Magnusson- Kligman guinea-pig maximization test [16] and the mouse LLNA[11];[12];[13].

References:
- ↑ Api AM, Basketter DA, Cadby PA, Cano MF, Ellis G, Gerberick GF, Griem P, McNamee PM, Ryan CA, Safford B. 2008. Dermal sensitisation quantitative risk assessment (QRA) for fragrance ingredients. Regul Toxicol Pharmacol. 52(1):3-23.
- ↑ Hogan DJ and James WD.2015. Allergic Contact Dermatitis Workup Updated: Apr 22, 2015. Available on: http://emedicine.medscape.com/article/1049216-overview accessed 17.9.2015
- ↑ Bernstein IL, Li JT, Bernstein DI et al.2008. Allergy diagnostic testing: an updated practice parameter. Ann Allergy Asthma Immunol. 100(3 Suppl 3):S1-148.
- ↑ 4.0 4.1 McNamee PM, Api AM, Basketter DA, Frank Gerberick G, Gilpin DA, Hall BM, Jowsey I, Robinson MK.2008. A review of critical factors in the conduct and interpretation of the human repeat insult patch test. Regul Toxicol Pharmacol. 52(1):24-34.
- ↑ Larkin A and Rietschel RL.1998. The utility of patch tests using larger screening series of allergens. Am. J. Contact Dermat. 9(3):142-5.
- ↑ 6.0 6.1 6.2 Adler S, Basketter D, Creton S, Pelkonen O, van Benthem J, Zuang V, Ejner-Andersen K, Angers- Loustau A, Aptula A, Bal-Price A, Benfenati E, Bernauer U, Bessems J, Bois FY, Boobis A, Brandon E, Bremer S, Broschard T, Casati S, Coecke S, Corvi R, Cronin M, Daston G, Dekant W, Felter S, Grignard E, Gundert-Remy U, Heinonen T, Kimber I, Kleinjans J, Komulainen H, Kreiling R, Kreysa J, Batista Leite S, Loizou G, Maxwell G, Mazzatorta P, Munn S, Pfuhler S, Phrakonkham P, Piersma A, Poth A, Prieto P, Repetto G, Rogiers V, Schoeters G, Schwarz M, Serafimova R, Tahti H, Testai E, van Delft J, van Loveren H, Vinken M, Worth A, Zaldivar JM. 2011. Alternative (non-animal) methods for cosmetics testing: current status and future prospects-2010. Arch. Toxicol. 85: 367-485.
- ↑ 7.0 7.1 OECD 1992. Test No. 406: Skin Sensitisation, OECD Guidelines for the Testing of Chemicals, Section 4: Health Effects, OECD Publishing. doi: 10.1787/9789264070660-en.
- ↑ Buehler EV. 1965. Delayed hypersensitivity in the guinea pig. Arch. Dermatol. 91: 171-177.
- ↑ Magnusson B and Kligman AM. 1970. Allergic Contact Dermatitis in the Guinea Pig. Identification of Contact Allergens. Charles C Thomas; Springfield, IL USA.
- ↑ Maurer T, Arthur A and Bentley P. 1994. Guinea-pig contact sensitisation assays. Toxicology 93: 47-54.
- ↑ 11.0 11.1 OECD 2010. Test No429: Skin Sensitisation: Local Lymph Node Assay, OECD Guidelines for the Testing of Chemicals, Section 4: Health Effects, OECD Publishing. doi: 10.1787/9789264071100-en
- ↑ 12.0 12.1 OECD 2010b. Test No442A: Skin Sensitisation: Local Lymph Node Assay: DA, OECD Guidelines for the Testing of Chemicals, Section 4: Health Effects, OECD Publishing. doi: 10.1787/9789264090972- en.
- ↑ 13.0 13.1 OECD 2010c. Test No442B: Skin Sensitisation: Local Lymph Node Assay: BrdU-ELISA, OECD Guidelines for the Testing of Chemicals, Section 4: Health Effects, OECD Publishing. doi: 10.1787/9789264090996-en
- ↑ Basketter DA, McFadden JF, Gerberick F, Cochshott A and Kimber I. 2009. Nothing is perfect, not even the local lymph node assay: a commentary and the implications for REACH. Contact Dermat. 60: 65-69.
- ↑ OECD 1992. Test No 406: Skin Sensitisation, OECD Guidelines for the Testing of Chemicals, Section 4: Health Effects, OECD Publishing. doi: 10.1787/9789264070660-en
- ↑ Magnusson B, Kligman AM. The identification of contact allergens by animal assay.1969. The guinea pig maximization test. J. Invest. Dermatol. 52(3):268-76.